MLL-AF9
Type: fusion protein
Organism: Homo sapiens
Identifier: SIGNOR-FP5

Curated causal relations that act on it:
- MEN1 (Menin) up-regulates the activity of MLL-AF9 (fusion protein) by binding.
  Evidence (PMID 16239140; Mus musculus, myeloid progenitor cell): We demonstrate here that oncogenic MLL fusion proteins retain an ability to stably associate with menin through a high-affinity, amino-terminal, conserved binding motif and that this interaction is required for the initiation of MLL-mediated leukemogenesis.These results demonstrate that a human oncoprotein is critically dependent on direct physical interaction with a tumor suppressor protein for its oncogenic activity[...].